Regulon: Rv1359 regulon
Species: Mycobacterium tuberculosis H37Rv
Database: CoryneRegNet 7
Regulator gene: transcriptional regulator

Activated targets (1):
Operon starting at Rv1358
  - Rv1359, transcriptional regulator: experimental (Minch et al. 2015), PMID 25581030
